FMN regulon
Staphylococcus capitis SK14, RegPrecise 3

Biological process: Riboflavin biosynthesis
Effector: Flavin mononucleotide
Regulator family: RF00050
Regulog: FMN - Staphylococcaceae
Regulator type: RNA regulatory element
Size: 5 genes in 2 operons
Method: comparative genomics reconstruction; positions are relative to the first gene's start codon

Regulated operons:
- ribU. Element: AGGTTTTTTGTTGTG... at -64 (score 113.7). Genes: ribU (STACA0001_1730): Substrate-specific component RibU of riboflavin ECF transporter.
- ribD-ribE-ribBA-ribH. Element: ATAATTACTCGACAA... at -134 (score 119.2). Genes: ribD (STACA0001_0662): Diaminohydroxyphosphoribosylaminopyrimidine deaminase (EC 3.5.4.26) / 5-amino-6-(5-phosphoribosylamino)uracil reductase (EC 1.1.1.193); ribE (STACA0001_0661): Riboflavin synthase alpha chain (EC 2.5.1.9); ribBA (STACA0001_0660): 3,4-dihydroxy-2-butanone 4-phosphate synthase / GTP cyclohydrolase II (EC 3.5.4.25); ribH (STACA0001_0659): 6,7-dimethyl-8-ribityllumazine synthase (EC 2.5.1.9).
